Organism: Nocardiaceae
Source: RegPrecise 3
Regulator type: Transcription factor
Genomes: Rhodococcus sp. RHA1 (9 genes); Rhodococcus opacus B4 (8 genes)
Most common sites: CTGGTCCCCG-(14)-CTGGTCCTTC, CTGGACCTAT-(14)-GTGGTTCTGA, CTGGACCCAT-(14)-CTGGCCCTGA, CTGGTCCTCA-(14)-CTGGCACTGT, CTGGACCCAT-(14)-CTGGCTCTGG, CTGGACCTAT-(14)-GTGGCTCTGA

Regulated gene orthologs, most conserved first:
- ald (Alanine dehydrogenase (EC 1.4.1.1)): 2 of 2 genomes (RHA1_ro03547, ROP_33410)
- tauR (Taurine utilization regulator, GntR family): 2 of 2 genomes (RHA1_ro03548, ROP_33420)
- thiG (Thiazole biosynthesis protein ThiG): 2 of 2 genomes (RHA1_ro03594, ROP_33900)
- tpa (Taurine--pyruvate aminotransferase (EC 2.6.1.77)): 2 of 2 genomes (RHA1_ro03546, ROP_33400)
- pta (Phosphate acetyltransferase (EC 2.3.1.8)): 2 of 2 genomes (RHA1_ro03545, ROP_33390)
- tauE (Sulfite exporter): 2 of 2 genomes (RHA1_ro03544, ROP_33380)
- gabP (Gamma-aminobutyrate permease): 2 of 2 genomes (RHA1_ro03589, ROP_33570)
- pdxS2 (Pyridoxine biosynthesis glutamine amidotransferase, synthase subunit (EC 2.4.2.-)): 1 of 2 genomes (RHA1_ro03587)

Regulog: TauR - Nocardiaceae
Biological process: Taurine utilization
Effector: Taurine
Regulator family: GntR/MocR
